polyglutamine
Drosophila melanogaster, Comparative Toxicogenomics Database, MeSH C097188

Interactions in context:
- DEBCL protein results in decreased susceptibility to polyglutamine (PMID 16001086)
